Candidate Homo sapiens genes, from OCR of the figure and alias matching: GPER1, CCND1, CCNE1, CDK6, CDK2

Caption: Diagram illustrating the molecular mechanism by which GPER-1 mediation enhances the cAMP/PKA/p-CREB pathway and subsequently up-regulates expression of cell cycle regulators (cyclin D1/CDK6 and cyclin E1/CDK2 complex), and thus promotes BMSC proliferation.
Paper: G Protein-Coupled Estrogen Receptor Mediates Cell Proliferation through the cAMP/PKA/CREB Pathway in Murine Bone Marrow Mesenchymal Stem Cells. Shu-Chun Chuang, et al. Int J Mol Sci. 2020 Sep;21(18):6490. PMC7555423, F7
Pathway figure: G Protein-Coupled Estrogen Receptor Mediates Cell Proliferation through the cAMP/PKA/CREB Pathway in Murine Bone Marrow Mesenchymal Stem Cells
